aerobic respiration I (cytochrome c)

Organisms with evidence: Synechococcus elongatus PCC 7942 = FACHB-805, Saccharomyces cerevisiae, Homo sapiens, Nitrosomonas europaea, Arabidopsis thaliana, Bacillus subtilis subsp. subtilis str. 168, Rhodobacter capsulatus SB 1003, Saccharomyces cerevisiae S288C, Thermus thermophilus HB8, Escherichia coli str. K-12 substr. MG1655
Source: MetaCyc

Identifier: PWY-3781
Pathway class: Aerobic Respiration; Electron Transfer Chains
Expected taxonomic range: Bacteria; Eukaryota

Reaction steps:
1. 5 H+ + NADH + a ubiquinone <=> 4 H+ [out] + NAD+ + an ubiquinol (EC 7.1.1.2; NADH-DEHYDROG-A-RXN)
   enzyme: proton-translocating NADH-quinone oxidoreductase [Synechococcus elongatus], encoded by cupS (Q8VPV6) + cupA (Q8VPV7) + ndhF3 (Q8VPV9) + ndhD3 (Q31LE7)
2. an ubiquinol + 2 oxidized c-type cytochrome [out] => 2 H+ [out] + a ubiquinone + 2 reduced c-type cytochrome [out] (EC 7.1.1.8; 1.10.2.2-RXN)
   enzyme: ubiquinol-cytochrome C oxidoreductase [Saccharomyces cerevisiae], encoded by QCR10 (YHR001W-A)
   enzyme: cytochrome bc1 complex [Homo sapiens], encoded by UQCR11 (O14957) + UQCR10 (HSPC119) + UQCRQ (O14949) + UQCRB (P14927) + UQCRH (P07919) + UQCRC2 (P22695) + UQCRC1 (P31930) + UQCRFS1 (P47985) + CYC1 (P08574) + MT-CYB (P00156); located in mitochondrial inner membrane, mitochondrion
   enzyme: ubiquinol—cytochrome-c reductase [Nitrosomonas europaea], encoded by cycB (NE2336); located in membrane
   enzyme: cytochrome c reductase [Arabidopsis thaliana], encoded by MT-CYB (AtMg00220) + CYC11 (At3g27240) + UCR1-1 (At5g13430) + MPPA1 (At1g51980) + MPPB (At3g02090) + QCR7-1 (At4g32470) + UCRQ (At3g10860) + QCR9 (At3g52730) + UCRY (At2g40765)
3. 8 H+ + oxygen + 4 reduced c-type cytochrome [out] => 4 H+ [out] + 2 H2O + 4 oxidized c-type cytochrome [out] (EC 7.1.1.9; CYTOCHROME-C-OXIDASE-RXN)
   enzyme: cytochrome c oxidase, gene not recorded (protein aa3-type cytochrome oxidase γ subunit + aa3-type cytochrome oxidase β subunit + aa3-type cytochrome oxidase α subunit)
   enzyme: cytochrome oxidase [Bacillus subtilis], encoded by ctaC (BSU14890) + ctaD (BSU14900) + ctaE (BSU14910) + ctaF (BSU14920)
   enzyme: cytochrome c oxidase [Rhodobacter capsulatus], encoded by ccoP (RCAP_rcc01160)
   enzyme: cytochrome c oxidase [Saccharomyces cerevisiae], encoded by COX13 (YGL191W) + COX12 (YLR038C) + COX9 (YDL067C) + COX8 (YLR395C) + COX7 (YMR256C) + COX6 (YHR051W) + COX5A (YNL052W) + COX4 (YGL187C) + COX3 (Q0275) + COX2 (Q0250) + COX1 (Q0045)
   enzyme: cytochrome c oxidase [Homo sapiens], encoded by COXFA4 (O00483) + COX8A (P10176) + COX7C (P15954) + COX7B (P24311) + COX7A2 (P14406) + COX6C (P09669) + COX6B1 (P14854) + COX6A1 (P12074) + COX5B (P10606) + COX5A (P20674) + COX4I1 (P13073) + MT-CO3 (P00414) + MT-CO2 (P00403) + MT-CO1 (P00395)
   enzyme: cytochrome c oxidase [Arabidopsis thaliana], encoded by COX1 (AtMg01360) + COX2 (AtMg00160) + COX3 (AtMg00730) + COX5B-2 (At1g80230) + O22912 (At2g47380) + ELI1 (At4g37380)
   enzyme: cytochrome c oxidase [Thermus thermophilus], encoded by cbaB (TTHA1134) + cbaA (TTHA1135)
4. a ubiquinone [out] + succinate => an ubiquinol [out] + fumarate (EC 1.3.5.1; SUCCINATE-DEHYDROGENASE-UBIQUINONE-RXN)
   enzyme: succinate dehydrogenase [Arabidopsis thaliana], encoded by SDH1 (At5g66760) + SDH2 (At5g40650) + SDH3-1 (At5g09600) + SDH4 (At2g46505) + SDH5 (At1g47420) + SDH6 (At1g08480) + SDH7-2 (At3g47833) + SDH8 (At2g46390); activated by an ubiquinol, ATP; inhibited by thenoyl trifluoro acetone, oxaloacetate
   enzyme: succinate:quinone oxidoreductase [Escherichia coli], encoded by sdhD (b0722) + sdhC (b0721) + sdhB (b0724) + sdhA (b0723); cofactors: a [2Fe-2S] iron-sulfur cluster, a [3Fe-4S] iron-sulfur cluster, a [4Fe-4S] iron-sulfur cluster, protoheme; inhibited by malonate (competitive), carboxin, a 2-alkyl-dinitrophenol derivative (competitive), menaquinone-1 (competitive), pentachlorophenol (competitive); located in inner membrane (sensu Gram-negative Bacteria)
   enzyme: succinate dehydrogenase (ubiquinone) [Saccharomyces cerevisiae], encoded by SDH4 (YDR178W) + SDH3 (YKL141W) + SDH1 (YKL148C) + SDH2 (YLL041C)
   enzyme: succinate dehydrogenase, gene not recorded (protein succinate dehydrogenase subunit); inhibited by oxaloacetate (competitive), methylsuccinate (competitive), malonate (competitive), hydrogencarbonate (competitive), chlorosuccinate (competitive), glycolate (competitive), maleate (competitive), formate (competitive), acetoacetate (competitive), glyoxylate (competitive)
   enzyme: succinate-ubiquinone reductase [Homo sapiens], encoded by SDHB (P21912) + SDHA (P31040) + SDHD (O14521) + SDHC (Q99643)

Genes (75): cupS, cupA, ndhF3, ndhD3, QCR10, UQCR11, UQCR10, UQCRQ, UQCRB, UQCRH, UQCRC2, UQCRC1, UQCRFS1, CYC1, MT-CYB, cycB, CYC11, UCR1-1, MPPA1, MPPB, QCR7-1, UCRQ, QCR9, UCRY, ctaC, ctaD, ctaE, ctaF, ccoP, COX13, COX12, COX9, COX8, COX7, COX6, COX5A, COX4, COX3, COX2, COX1, COXFA4, COX8A, COX7C, COX7B, COX7A2, COX6C, COX6B1, COX6A1, COX5B, COX4I1, MT-CO3, MT-CO2, MT-CO1, COX5B-2, O22912, ELI1, cbaB, cbaA, SDH1, SDH2, SDH3-1, SDH4, SDH5, SDH6, SDH7-2, SDH8, sdhD, sdhC, sdhB, sdhA, SDH3, SDHB, SDHA, SDHD, SDHC
